Pathway: protoporphyrin-IX biosynthesis
Organism: Streptococcus sanguinis (strain SK36)

Class: Porphyrin-containing compound metabolism

Sub-pathway: 5-aminolevulinate from L-glutamyl-tRNA(Glu)
Step 1 of 2: Glutamyl-tRNA reductase, gene hemA (SSA_0484), UniProt A3CL77, EC 1.2.1.70
  (S)-4-amino-5-oxopentanoate + tRNA(Glu) + NADP(+) = L-glutamyl-tRNA(Glu) + NADPH + H(+) [RHEA:12344]
  Function: Catalyzes the NADPH-dependent reduction of glutamyl-tRNA(Glu) to glutamate 1-semialdehyde (GSA).
  Evidence for the pathway: by sequence model
Step 2 of 2: Glutamate-1-semialdehyde 2,1-aminomutase, gene hemL (SSA_0488), UniProt A3CL81, EC 5.4.3.8
  (S)-4-amino-5-oxopentanoate = 5-aminolevulinate [RHEA:14265]
  Cofactors: pyridoxal 5'-phosphate
  Location: Cytoplasm
  Evidence for the pathway: by sequence model

Sub-pathway: coproporphyrinogen-III from 5-aminolevulinate
Step 2 of 4: Porphobilinogen deaminase, gene hemC (SSA_0485), UniProt A3CL78, EC 2.5.1.61
  4 porphobilinogen + H2O = hydroxymethylbilane + 4 NH4(+) [RHEA:13185]
  Cofactors: dipyrromethane
  Function: Tetrapolymerization of the monopyrrole PBG into the hydroxymethylbilane pre-uroporphyrinogen in several discrete steps.
  Evidence for the pathway: by sequence model
